Organism: Escherichia coli (strain SE11)

Sub-pathway: adenosylcobalamin from cob(II)yrinate a,c-diamide
Step 7 of 7: Adenosylcobinamide-GDP ribazoletransferase, gene cobS (ECSE_2276), UniProt B6I829, EC 2.7.8.26
  alpha-ribazole + adenosylcob(III)inamide-GDP = adenosylcob(III)alamin + GMP + H(+) [RHEA:16049]
  alpha-ribazole 5'-phosphate + adenosylcob(III)inamide-GDP = adenosylcob(III)alamin 5'-phosphate + GMP + H(+) [RHEA:23560]
  Cofactors: Mg(2+)
  Location: Cell inner membrane; Multi-pass membrane protein
  Function: Joins adenosylcobinamide-GDP and alpha-ribazole to generate adenosylcobalamin (Ado-cobalamin). Also synthesizes adenosylcobalamin 5'-phosphate from adenosylcobinamide-GDP and alpha-ribazole 5'-phosphate.
  Evidence for the pathway: by sequence model

Sub-pathway: precorrin-2 from uroporphyrinogen III
Step 1 of 1: Siroheme synthase, gene cysG (ECSE_3630), UniProt B6I2S7, EC 2.1.1.107, 1.3.1.76, 4.99.1.4
  uroporphyrinogen III + 2 S-adenosyl-L-methionine = precorrin-2 + 2 S-adenosyl-L-homocysteine + H(+) [RHEA:32459]
  precorrin-2 + NAD(+) = sirohydrochlorin + NADH + 2 H(+) [RHEA:15613]
  siroheme + 2 H(+) = sirohydrochlorin + Fe(2+) [RHEA:24360]
  Function: Multifunctional enzyme that catalyzes the SAM-dependent methylations of uroporphyrinogen III at position C-2 and C-7 to form precorrin-2 via precorrin-1. Then it catalyzes the NAD-dependent ring dehydrogenation of precorrin-2 to yield sirohydrochlorin. Finally, it catalyzes the ferrochelation of sirohydrochlorin to yield siroheme.
  Evidence for the pathway: by sequence model

Sub-pathway: sirohydrochlorin from precorrin-2
Step 1 of 1: Siroheme synthase, gene cysG (ECSE_3630), UniProt B6I2S7, EC 2.1.1.107, 1.3.1.76, 4.99.1.4
  uroporphyrinogen III + 2 S-adenosyl-L-methionine = precorrin-2 + 2 S-adenosyl-L-homocysteine + H(+) [RHEA:32459]
  precorrin-2 + NAD(+) = sirohydrochlorin + NADH + 2 H(+) [RHEA:15613]
  siroheme + 2 H(+) = sirohydrochlorin + Fe(2+) [RHEA:24360]
  Evidence for the pathway: by sequence model

Pathway: adenosylcobalamin biosynthesis (cofactor biosynthesis) in Escherichia coli (strain SE11).
